aminomuconate-semialdehyde dehydrogenase
Rhea reaction RHEA:14469

Enzyme classification: EC 1.2.1.32, aminomuconate-semialdehyde dehydrogenase
Equation: 2-aminomuconate 6-semialdehyde + NAD(+) + H2O = (2Z,4E)-2-aminomuconate + NADH + 2 H(+)
Participants:
- 2-aminomuconate 6-semialdehyde [2-aminomuconic 6-semialdehyde zwitterion]: CHEBI:77634; formula C6H7NO3, charge 0; SMILES [NH3+]/C(=C/C=C\C=O)C(=O)[O-]
- NAD(+) [NAD(1−)]: CHEBI:57540; formula C21H26N7O14P2, charge -1; SMILES NC(=O)c1ccc[n+]([C@@H]2O[C@H](COP(=O)([O-])OP(=O)([O-])OC[C@H]3O[C@@H](n4cnc5c(N)ncnc54)[C@H](O)[C@@H]3O)[C@@H](O)[C@H]2O)c1
- H2O [water]: CHEBI:15377; formula H2O, charge 0; SMILES O
- (2Z,4E)-2-aminomuconate [(2Z,4E)-2-ammoniomuconate(1−)]: CHEBI:77859; formula C6H6NO4, charge -1; SMILES [NH3+]/C(=C\C=C\C(=O)[O-])C(=O)[O-]
- NADH [NADH(2−)]: CHEBI:57945; formula C21H27N7O14P2, charge -2; SMILES NC(=O)C1=CN([C@@H]2O[C@H](COP(=O)([O-])OP(=O)([O-])OC[C@H]3O[C@@H](n4cnc5c(N)ncnc54)[C@H](O)[C@@H]3O)[C@@H](O)[C@H]2O)C=CC1
- 2 x H(+) [hydron]: CHEBI:15378; formula H, charge 1; SMILES [H+]
Reaction SMILES (left to right): [H]C(=O)/C=C\C=C(\[NH3+])C(=O)[O-].NC(=O)C1=CC=C[N+]([C@@H]2O[C@H](COP(=O)([O-])OP(=O)([O-])OC[C@H]3O[C@@H](N4C=NC5=C4N=CN=C5N)[C@H](O)[C@@H]3O)[C@@H](O)[C@H]2O)=C1.[H]O[H]>>[NH3+]/C(=C\C=C\C(=O)[O-])C(=O)[O-].NC(=O)C1=CN([C@@H]2O[C@H](COP(=O)([O-])OP(=O)([O-])OC[C@H]3O[C@@H](N4C=NC5=C4N=CN=C5N)[C@H](O)[C@@H]3O)[C@@H](O)[C@H]2O)C=CC1.[H+].[H+]
Status: approved, chemically balanced.
Gene Ontology function: GO:0047102 aminomuconate-semialdehyde dehydrogenase (NAD+) activity
Cross-references: MetaCyc 1.2.1.32-RXN; Reactome R-HSA-71239.4; KEGG R03889
Specific form of: an aldehyde + NAD(+) + H2O = a carboxylate + NADH + 2 H(+) (RHEA:16185)

Enzymes curated in Swiss-Prot (5 proteins, 5 organisms):
- Homo sapiens (Human): ALDH8A1, 2-aminomuconic semialdehyde dehydrogenase (Q9H2A2; experimental; PMID:29703752)
- Pseudomonas sp: amnC, 2-aminomuconic 6-semialdehyde dehydrogenase (Q9KWS5; experimental; PMID:11081795)
- Bos taurus (Bovine): ALDH8A1, 2-aminomuconic semialdehyde dehydrogenase (Q0P5F9; by similarity)
- Danio rerio (Zebrafish) (Brachydanio rerio): aldh8a1, 2-aminomuconic semialdehyde dehydrogenase (Q66I21; by similarity)
- Mus musculus (Mouse): Aldh8a1, 2-aminomuconic semialdehyde dehydrogenase (Q8BH00; by similarity)

Literature: PMID:11081795, PMID:14275130
